Organism: Xylella fastidiosa (strain 9a5c)

Member: Lipoprotein signal peptidase, gene lspA (XF_2417), UniProt Q9PAS8, EC 3.4.23.36
  Release of signal peptides from bacterial membrane prolipoproteins. Hydrolyzes -Xaa-Yaa-Zaa-|-(S,diacylglyceryl)Cys-, in which Xaa is hydrophobic (preferably Leu), and Yaa (Ala or Ser) and Zaa (Gly or Ala) have small, neutral side chains.
  Location: Cell inner membrane; Multi-pass membrane protein
  Evidence for the pathway: by sequence model

Pathway: lipoprotein biosynthesis (signal peptide cleavage) (protein modification) in Xylella fastidiosa (strain 9a5c).
